HspR regulon
Mycobacterium marinum M, RegPrecise 3

Biological process: Heat shock response
Effector: Heat shock
Regulator family: MerR
Regulator locus tag: MMAR_0640
Regulog: HspR - Mycobacteriaceae
Regulator type: Transcription factor
Regulation mode: repressor
Size: 6 genes in 3 operons
Method: comparative genomics reconstruction; positions are relative to the first gene's start codon

Regulated operons:
Operon hsp
  Site: TTTAGCGTGGTCGACTCAT at -89 (score 4.8)
  hsp (MMAR_0515): Heat shock protein Hsp20
Operon dnaK-grpE-dnaJ-hspR
  Sites: TTGAGCGAACCATACTCAA at -117 (score 5.1); TTGAGCGGGGTTCACTCAG at -61 (score 5.3)
  dnaK (MMAR_0637): Chaperone protein DnaK
  grpE (MMAR_0638): Heat shock protein GrpE
  dnaJ (MMAR_0639): Chaperone protein DnaJ
  hspR (MMAR_0640): Heat shock response transcriptional regulator HspR, MerR family
Operon clpB
  Site: TTGAGCGGAACAGACTCAA at -82 (score 5.6)
  clpB (MMAR_0645): ATP-dependent chaperone ClpB
